MNXR166474: reaction in the MetaNetX namespace

Reaction: isopimarate + 2 H(+) + NADPH = NADP(+) + isopimara-7,15-dienal + H2O
Mass and charge balanced.
Compounds:
- isopimarate (MNXM1371974; chebi:58924), C20H29O2, charge -1, SMILES C=C[C@@]1(C)CC[C@H]2C(=CC[C@@H]3[C@]2(C)CCC[C@@]3(C)C(=O)[O-])C1
- H(+) (MNXM1; mnx:PROTON), H, charge 1, SMILES [H+]
- NADPH (MNXM738702; chebi:57783), C21H26N7O17P3, charge -4, SMILES NC(=O)C1=CN([C@@H]2O[C@H](COP(=O)([O-])OP(=O)([O-])OC[C@H]3O[C@@H](N4C=NC5=C4N=CN=C5N)[C@H](OP(=O)([O-])[O-])[C@@H]3O)[C@@H](O)[C@H]2O)C=CC1
- NADP(+) (MNXM5; chebi:58349), C21H25N7O17P3, charge -3, SMILES NC(=O)C1=CC=C[N+]([C@@H]2O[C@H](COP(=O)([O-])OP(=O)([O-])OC[C@H]3O[C@@H](N4C=NC5=C4N=CN=C5N)[C@H](OP(=O)([O-])[O-])[C@@H]3O)[C@@H](O)[C@H]2O)=C1
- isopimara-7,15-dienal (MNXM734844; chebi:52485), C20H30O, charge 0, SMILES C=C[C@@]1(C)CC[C@H]2C(=CC[C@@H]3[C@]2(C)CCC[C@@]3(C)C=O)C1
- H2O (WATER; mnx:WATER), H2O, charge 0, SMILES [H]O[H]

The same reaction in each source database:
- Rhea 26261: isopimara-7,15-dienal + NADP(+) + H2O = isopimarate + NADPH + 2 H(+)
